Brivanib
KEGG drug group DG01373

[Class]
Antineoplastic
DG01918  Tyrosine kinase inhibitor
DG01917  Receptor tyrosine kinase inhibitor

[Members]
D09589  Brivanib (USAN)
D08878  Brivanib alaninate (JAN/USAN/INN)
